Inhibition, Nuclear factor kappa B (NF-kB) leads to Suppression, Inflammatory cytokines
Key event relationship 387, AOP-Wiki
Upstream event: Inhibition, Nuclear factor kappa B (NF-kB)
Downstream event: Suppression, Inflammatory cytokines

Part of:
- Glucocorticoid Receptor Activation Leading to Increased Disease Susceptibility (AOP 14)